Reaction: (2E,6E)-farnesyl-diphosphate diphosphate-lyase [cyclizing, (+)-(2S,3R,9R)-pristinol-forming]
KEGG reaction R11847

Equation
trans,trans-Farnesyl diphosphate + H2O <=> (+)-(2S,3R,9R)-Pristinol + Diphosphate

Compounds
  H2O (C00001, H2O)
  Diphosphate (C00013, H4P2O7)
  trans,trans-Farnesyl diphosphate (C00448, C15H28O7P2)
  (+)-(2S,3R,9R)-Pristinol (C21708)

Enzymes
  pristinol synthase (EC 4.2.3.182)

Cross-references
  RHEA: 54375
